Aida (MGI:MGI:1919737)
GO-CAM causal activity model. Organism: Mus musculus.

Annotated activities:
- Aida acts causally upstream of or within negative regulation of JNK cascade [sequence orthology: PMID 17681137]
- Aida acts causally upstream of or within negative regulation of JUN kinase activity [direct assay: PMID 17681137]
- Aida acts causally upstream of or within regulation of protein-containing complex assembly [mutant phenotype: PMID 17681137]
- Aida acts causally upstream of or within dorsal/ventral pattern formation [sequence orthology: PMID 17681137]
- Aida acts causally upstream of or within determination of ventral identity [sequence orthology: PMID 17681137]
- Aida acts causally upstream of or within negative regulation of determination of dorsal identity [sequence orthology: PMID 17681137]
- Aida has protein domain specific binding; input Axin1 [physical interaction: PMID 17681137]
Other statements:
- Aida (located in cytoplasm) [direct assay: PMID 17681137]